grk1a (ZFIN:ZDB-GENE-050823-1)
GO-CAM causal activity model. Organism: Danio rerio.

Annotated activities:
- grk1a has rhodopsin kinase activity [PMID 16787417]